Pathway figure: Diagram of two potential molecular pathways of serrated neoplasia
Paper: Serrated Colon Polyps as Precursors to Colorectal Cancer. Seth Sweetser, et al. Clin Gastroenterol Hepatol. ;11(7):760-767. PMC3628288, F2
Automatic matches of the figure's words to Homo sapiens gene names (unchecked): BRAF, KRAS, MLH1

Caption: Diagram of two potential molecular pathways of serrated neoplasia. The precursors of the first pathway are the microvesicular hyperplastic polyp and/or the sessile serrated adenoma/polyp (SSA/P) with the potential for SSA/P to arise de novo from normal mucosa. This pathway results in cancers that are CIMP-high and carry BRAFV600E mutations with either MSI or MSS status. The second pathway is less defined with the potential precursor lesion being the goblet cell hyperplastic polyp and the tradiational serrated adenoma (TSA). The end result of the second path is MSS and CIMP-low cancers that are associated with KRAS mutations, although this remains speculative. Abbrev.: CIMP, CpG Island methylator phenotype; MSI, microsatellite instability; MSS, microsatellite stable;
